2 reactions in ModelSEED biochemistry, ordered through shared intermediates.

1. unnamed reaction (rxn40994): Starch <=> Linear-Malto-Oligosaccharides
2. unnamed reaction (rxn47255): H2O + Linear-Malto-Oligosaccharides <=> Maltose

These steps belong to the MetaCyc pathway starch degradation I.
Classes: Glycan Degradation; Starch Degradation; Polysaccharide Degradation; Polymeric Compound Degradation; Glycan Pathways; Carbohydrate Degradation; Degradation/Utilization/Assimilation